Candidate Homo sapiens genes, from OCR of the figure and alias matching: MSC, COPE, IGF1

Caption: Exosome delivery vehicle(A) Strategies for drug loading into exosomes. Adapted from Lai et al.102(B) Schematic of engineered WPD-sEVssiMDM2 for targeted senescence elimination and OA therapy. WPD-sEVssiMDM2 were developed to enhance cartilage penetration and specifically eliminate senescent chondrocytes. Intra-articular injection of this platform effectively reduced the senescent cell population and suppressed SASP production, thereby retarding cartilage degeneration in OA mice. Adapted from Feng et al.106(C) Schematic of biolubricating hydrogel delivering CAP-EXO-si-STING for OA therapy. A biolubricating hydrogel was formed in situ via intra-articular click chemistry to anchor CAP-EXO-si-STING onto cartilage. Following internalization by chondrocytes, the exosome-mediated si-STING delivery suppresses the STING signaling pathway triggered by excessive mechanical loading. This targeted intervention reverses the aging microenvironment and retards OA progression. Adapted from Feng et al.107(D) Schematic of IGF-si-EV fabrication and application to OA therapy. Adapted from Kim et al.,105 under CC BY 4.0 license
Paper: Progress in siRNA therapy and delivery platforms for osteoarthritis. Shitang Song, et al. iScience. 2026 Apr 17;29(4). PMC13081063, F5
Pathway figure: Exosome delivery vehicle(A) Strategies for drug loading into exosomes
